Type: synthetic organic

Targets:
salt inducible kinase 1 [SIK1] (inhibitor, inhibition, family selective; pIC50 9.0; human; PMID 23033494)
salt inducible kinase 2 [SIK2] (inhibitor, inhibition, family selective; pIC50 8.2; human; PMID 23033494)
SIK family kinase 3 [SIK3] (inhibitor, inhibition, family selective; pIC50 8.0; human; PMID 23033494)

Ligand: HG-9-91-01